Terpendole B
KEGG compound C20528

## Properties
Formula: C27H35NO3
Exact mass: 421.2617
Mol weight: 421.57

## Reactions
Terpendole G <=> Terpendole B (R10406)
12-Demethyl-11,12-dehydropaspaline <=> Terpendole B (R10570)
Terpendole B <=> 13-Desoxyterpendole I (R10571)

## Pathways
Indole diterpene alkaloid biosynthesis (map00403)
Biosynthesis of secondary metabolites (map01110)

## Cross-references
PubChem: 254741161
